Agmatine biosynthesis in Prochlorococcus marinus (strain MIT 9515)

Class: Amine and polyamine biosynthesis

Sub-pathway: agmatine from L-arginine
Step 1 of 1: Biosynthetic arginine decarboxylase, gene speA (P9515_00521), UniProt A2BU00, EC 4.1.1.19
  L-arginine + H(+) = agmatine + CO2 [RHEA:17641]
  Cofactors: Mg(2+), pyridoxal 5'-phosphate
  Function: Catalyzes the biosynthesis of agmatine from arginine.
  Evidence for the pathway: by sequence model
